Pathway figure: Medical ozone therapy in facet joint syndrome: an overview of sonoanatomy, ultrasound-guided injection techniques and potential mechanism of action
Paper: Medical ozone therapy in facet joint syndrome: an overview of sonoanatomy, ultrasound-guided injection techniques and potential mechanism of action. Eleonora Latini, et al. Med Gas Res. 2021 Oct-Dec;11(4):145-151. PMC8374461, F2
Candidate Homo sapiens genes, from OCR of the figure and alias matching: ATP8A2, NFKB1, TNF, IL1A, IL1B, PTGS2, IL6

Caption: Potential mechanism of action of oxygen-ozone therapy.Note: Oxidative stress is involved in NF-κB pathways activation. NF-κB signaling induces the release of proinflammatory cytokines (IL-1β, IL-6, TNF-α, COX-2), implicated in the inhibition of extracellular matrix components synthesis and in matrix metalloproteinase activation causing cartilage damage, disturbance of the metabolic balance of the cartilage matrix, until apoptosis. Oxygen-ozone mixture attenuates inflammatory responses by inhibiting the activation of NF-κB pathway, resulting in cell proliferation and survival. ATP: Adenosine triphosphate; COX-2: cyclooxygenase-2; IκB: inhibitor of nuclear factor-κB; IL: interleukin; NF-κB: nuclear factor-κB; TNF-α: tumor necrosis factor-α.
